Nitric oxide reduction in Escherichia coli (strain UTI89 / UPEC)

Class: Nitrogen metabolism

Member: Anaerobic nitric oxide reductase transcription regulator NorR, gene norR (UTI89_C3071), UniProt Q1R7Z1
  Function: Required for the expression of anaerobic nitric oxide (NO) reductase, acts as a transcriptional activator for at least the norVW operon. Activation also requires sigma-54.
  Evidence for the pathway: by sequence model
Member: Anaerobic nitric oxide reductase flavorubredoxin, gene norV (UTI89_C3072), UniProt Q1R7Z0
  Cofactors: Fe cation, FMN
  Location: Cytoplasm
  Function: Anaerobic nitric oxide reductase; uses NADH to detoxify nitric oxide (NO), protecting several 4Fe-4S NO-sensitive enzymes. Has at least 2 reductase partners, only one of which (NorW, flavorubredoxin reductase) has been identified. NO probably binds to the di-iron center; electrons enter from the NorW at rubredoxin and are transferred sequentially to the FMN center and the di-iron center. Also able to function as an aerobic oxygen reductase.
  Evidence for the pathway: by sequence model
Member: Nitric oxide reductase FlRd-NAD(+) reductase, gene norW (UTI89_C3073), UniProt Q1R7Y9, EC 1.18.1.-
  2 reduced [nitric oxide reductase rubredoxin domain] + NAD(+) + H(+) = 2 oxidized [nitric oxide reductase rubredoxin domain] + NADH [RHEA:42960]
  Cofactors: FAD
  Location: Cytoplasm
  Function: One of at least two accessory proteins for anaerobic nitric oxide (NO) reductase. Reduces the rubredoxin moiety of NO reductase.
  Evidence for the pathway: by sequence model
